Relations of Homo sapiens GOLGA8O in Comparative Toxicogenomics Database, through Pathway Commons

GOLGA8O is affected by S-(1,2-dichlorovinyl)-L-cysteine [PMID 35811015]; lipopolysaccharide [PMID 35811015]; trichostatin A [PMID 28542535].